EC 1.13.11.46: 4-hydroxymandelate synthase (BRENDA)
Synonyms: (S)-hydroxymandelate synthase, 4-(S) hydroxymandelate synthase, 4-hydroxyphenylpyruvate dioxygenase II, HMS, hydroxymandelate synthase
KEGG pathways: Biosynthesis of secondary metabolites

Protein:
- Amycolatopsis orientalis, Streptomyces coelicolor, Streptomyces coelicolor A3(2) [Choroba 2000, Brownlee 2008, Conrad 2008, Wojcik 2012, Di Giuro 2013]
- gene AOHMS; Amycolatopsis orientalis [Shah 2011, Shah 2013]
- HPDL (Q96IR7); Homo sapiens [Banh 2021]

Reaction and mechanism:
- 4-hydroxyphenylpyruvate + O2 = (S)-4-hydroxymandelate + CO2 (HMS uses Fe(IV)=O to perform hydroxylation of the benzylic carbon, reaction mechanism with electrophilic attack on the aromatic ring, and HMS catalytic cycle, overview); Amycolatopsis orientalis [Wojcik 2012]
- 4-hydroxyphenylpyruvate + O2 = (S)-4-hydroxymandelate + CO2 (one oxygen from molecular oxygen is incorporated into the carboxyl group and one into the benzylic hydroxyl group); Amycolatopsis orientalis [Choroba 2000]
- 4-hydroxyphenylpyruvate + O2 = (S)-4-hydroxymandelate + CO2 (reaction mechanism, overview); Amycolatopsis orientalis [Shah 2011, Shah 2013]

Natural substrates and products:
- 4-hydroxyphenylpyruvate + O2 -> 4-hydroxymandelate + CO2; Amycolatopsis orientalis, Streptomyces coelicolor, Streptomyces coelicolor A3(2), Homo sapiens [Choroba 2000, Shah 2011, Wojcik 2012, Shah 2013, Di Giuro 2013, Banh 2021]
- 4-hydroxyphenylpyruvate + O2 -> 4-hydroxymandelate + CO2 (alpha-keto acid dependent dioxygenase reaction; product: substrate of non-ribosomal peptide antibiotics such as vancomycin and chloroeremomycin); Amycolatopsis orientalis [Conrad 2008]

Substrates and products:
- substrate specificity, overview, Hms accepts a range of 2-oxo acids, whereby the presence of an aromatic substituent is crucial for efficient substrate turnover. A hydrophobic substrate binding pocket is identified as the likely determinant of substrate specificity. The enzyme shows high regioselectivity of oxygenation and a strong coupling efficiency of C-C bond cleavage and subsequent hydroxylation. The turnover number of Hms strongly correlates with substrate hydrophobicity. Quantitative structure activity relationship and in silico docking analyses, e.g. with (S)-mandelate and (R)-mandelate, overview; Streptomyces coelicolor, Streptomyces coelicolor A3(2) [Di Giuro 2013]
- 2-oxo-4-phenylbutanoic acid + O2 -> ?; Streptomyces coelicolor, Streptomyces coelicolor A3(2) [Di Giuro 2013]
- 4-fluorophenylpyruvic acid + O2 -> ?; Streptomyces coelicolor, Streptomyces coelicolor A3(2) [Di Giuro 2013]
- 4-hydroxyphenylpyruvate + O2 -> 4-hydroxymandelate + CO2 (active site structure and 4-hydroxymandelate binding structure, overview); Amycolatopsis orientalis [Wojcik 2012]
- 4-methoxyphenylpyruvic acid + O2 -> ?; Streptomyces coelicolor, Streptomyces coelicolor A3(2) [Di Giuro 2013]
- 4-methylphenylpyruvic acid + O2 -> ?; Streptomyces coelicolor [Di Giuro 2013]
- 4-nitrophenylpyruvic acid + O2 -> ?; Streptomyces coelicolor [Di Giuro 2013]
- phenylpyruvic acid + O2 -> ?; Streptomyces coelicolor [Di Giuro 2013]

Metals and ions:
- Fe2+ (a Fe(II)-dependent dioxygenase); Amycolatopsis orientalis [Shah 2011, Shah 2013]
- Fe2+ (a nonheme Fe(II) dependent dioxygenase); Streptomyces coelicolor [Di Giuro 2013]
- Fe2+ (putative FeIV=O species hydroxylates benzylic position); Amycolatopsis orientalis [Choroba 2000]
- Fe2+ (required); Homo sapiens [Banh 2021]

Inhibitors (-):
- 2-[2-nitro-4-(triflouromethyl)benzoyl]-1,3-cyclohexanedione (anaerobic conditions, complex with Fe2+ and enzyme, a herbicide/therapeutic that inhibits 4-hydroxyphenylpyruvate dioxygenase in a similar manner); Amycolatopsis orientalis [Conrad 2008]

KM:
- steady-state kinetic analysis, overview; Streptomyces coelicolor [Di Giuro 2013]
- 0.0143 mM for 4-hydroxyphenylpyruvate (pH 7.0, 25°C, mutant I216N); Amycolatopsis orientalis [Shah 2011]
- 0.0205 mM for 4-hydroxyphenylpyruvate (pH 7.0, 25°C, mutant T214P); Amycolatopsis orientalis [Shah 2011]
- 0.028 mM for 4-hydroxyphenylpyruvate (pH 7.0, 25°C, mutant S201A); Amycolatopsis orientalis [Shah 2011]
- 0.035 mM for 2-oxo-4-phenylbutanoic acid (pH 7.5, 25°C); Streptomyces coelicolor [Di Giuro 2013]
- 0.0476 mM for 4-hydroxyphenylpyruvate (pH 7.0, 25°C, wild-type enzyme); Amycolatopsis orientalis [Shah 2011]
- 0.16 mM for 4-methoxyphenylpyruvic acid (pH 7.5, 25°C); Streptomyces coelicolor [Di Giuro 2013]
- 0.22 mM for 4-hydroxyphenylpyruvate (pH 7.5, 25°C); Streptomyces coelicolor [Di Giuro 2013]
- 0.353 mM for phenylpyruvic acid (pH 7.5, 25°C); Streptomyces coelicolor [Di Giuro 2013]

kcat:
- 0.035 s-1 for 4-nitrophenylpyruvic acid (pH 7.5, 25°C); Streptomyces coelicolor [Di Giuro 2013]
- 0.077 s-1 for 4-fluorophenylpyruvic acid (pH 7.5, 25°C); Streptomyces coelicolor [Di Giuro 2013]
- 0.13 s-1 for 4-methylphenylpyruvic acid (pH 7.5, 25°C); Streptomyces coelicolor [Di Giuro 2013]
- 0.17 s-1 for 2-oxo-4-phenylbutanoic acid (pH 7.5, 25°C); Streptomyces coelicolor [Di Giuro 2013]
- 0.88 s-1 for phenylpyruvic acid (pH 7.5, 25°C); Streptomyces coelicolor [Di Giuro 2013]
- 0.96 s-1 for 4-methoxyphenylpyruvic acid (pH 7.5, 25°C); Streptomyces coelicolor [Di Giuro 2013]
- 1.2 s-1 for 4-hydroxyphenylpyruvate (pH 7.0, 25°C, mutant T214P); Amycolatopsis orientalis [Shah 2011]
- 1.4 s-1 for 4-hydroxyphenylpyruvate (pH 7.0, 25°C, mutant I216N); Amycolatopsis orientalis [Shah 2011]
- 3 s-1 for 4-hydroxyphenylpyruvate (pH 7.0, 25°C, mutant S201A); Amycolatopsis orientalis [Shah 2011]
- 3.7 s-1 for 4-hydroxyphenylpyruvate (pH 7.0, 25°C, wild-type enzyme); Amycolatopsis orientalis [Shah 2011]
- 4.5 s-1 for 4-hydroxyphenylpyruvate (pH 7.5, 25°C); Streptomyces coelicolor [Di Giuro 2013]

kcat/KM:
- 108 mM-1 s-1 for 4-hydroxyphenylpyruvate (pH 7.0, 25°C, mutant S201A); Amycolatopsis orientalis [Shah 2011]
- 57.5 mM-1 s-1 for 4-hydroxyphenylpyruvate (pH 7.0, 25°C, mutant T214P); Amycolatopsis orientalis [Shah 2011]
- 77 mM-1 s-1 for 4-hydroxyphenylpyruvate (pH 7.0, 25°C, wild-type enzyme); Amycolatopsis orientalis [Shah 2011]
- 98.5 mM-1 s-1 for 4-hydroxyphenylpyruvate (pH 7.0, 25°C, mutant I216N); Amycolatopsis orientalis [Shah 2011]

Function:
- molecular docking and modeling, molecular dynamics and simulations by classical molecular dynamics simulations, simulated HMS-Fe(IV)-O-HPA species, overview; Amycolatopsis orientalis [Wojcik 2012]
- evolution (4-hydroxyphenylpyruvate dioxygenase, HPPD, EC 1.13.11.27, and hydroxymandelate synthase catalyze similar reactions using the same substrates, 4-hydroxyphenylpyruvate and dioxygen. Initially, both enzymes reduce and activate dioxygen in order to decarboxylate 4-hydroxyphenylpyruvate, yielding 4-hydroxyphenylacetate, CO2, and an activated oxo intermediate. Both enzymes then hydroxylate 4-hydroxyphenylacetate but do so in different positions); Amycolatopsis orientalis [Shah 2011, Shah 2013]
- malfunction (upon introduction of a steric barrier, which is suspected to obstruct the accommodation of the aromatic ring in the hydrophobic pocket during the final hydroxylation step, the racemization of product is obtained); Streptomyces coelicolor [Di Giuro 2013]

Source tissue:
- MiaPaCa-2 cell; Homo sapiens [Banh 2021]

Variants:
- I216N (site-directed mutagenesis, the mutant shows increased catalytic efficiency compared to the wild-type enzyme, the mutant produces 90% 4-hydroxmandelate and 10% 4-hydroxyphenylacetate from 4-hydroxyphenylpyruvate, which differs from the wild-type, that does not produce any 4-hydroxyphenylacetate); Amycolatopsis orientalis [Shah 2011]
- S201A (site-directed mutagenesis, the mutant enzyme produces 3% 4-hydroxyphenylacetate, and 97% 4-hydroxymandelate, the benzylic carbon retains predominant sp3 character in the TS for the initial hydrogen abstraction); Amycolatopsis orientalis [Shah 2013]
- S201A (site-directed mutagenesis, the mutant shows increased catalytic efficiency compared to the wild-type enzyme, the mutant produces 88% 4-hydroxmandelate and 12% 4-hydroxyphenylacetate from 4-hydroxyphenylpyruvate, which differs from the wild-type, that does not produce any 4-hydroxyphenylacetate); Amycolatopsis orientalis [Shah 2011]
- T214P (site-directed mutagenesis, mutant shows decreased catalytic efficiency compared to the wild-type enzyme); Amycolatopsis orientalis [Shah 2011]

Subunits:
- x * 37000, SDS-PAGE; Homo sapiens [Banh 2021]
- dimer (alpha,alpha, 2 * 40368, gel filtration, electrospray mass spectrometry); Amycolatopsis orientalis [Choroba 2000]

Molecular weight:
- 40368 Da (alpha,alpha, 2 * 40368, gel filtration, electrospray mass spectrometry); Amycolatopsis orientalis [Choroba 2000]
- 80000 Da (gel filtration, electrospray mass spectrometry); Amycolatopsis orientalis [Choroba 2000]

pH optimum:
- 7 (assay at); Amycolatopsis orientalis [Shah 2013]
- 7.5 (assay at); Streptomyces coelicolor [Di Giuro 2013]

Temperature optimum:
- 25 °C (assay at); Amycolatopsis orientalis, Streptomyces coelicolor [Shah 2013, Di Giuro 2013]

Crystal structure:
- crystal structure analysis; Amycolatopsis orientalis [Wojcik 2012]
- hanging drop method, the crystal structure of the hydroxymandelate synthase/Co2+/hydroxymandelate complex determined to a resolution of 2.3 A; Amycolatopsis orientalis [Brownlee 2008]

Cloning:
- expressed in Escherichia coli; Amycolatopsis orientalis [Choroba 2000]
- expression of C-terminally strep-tagged enzyme in Escherichia coli strain BL21(DE3); Streptomyces coelicolor [Di Giuro 2013]
- expression of wild-type and mutant enzymes in Escherichia coli strain BL21(DE3); Amycolatopsis orientalis [Shah 2011]
- recombinant expression of wild-type and mutant enzymes; Amycolatopsis orientalis [Shah 2013]

Purification:
- recombinant C-terminally strep-tagged enzyme from Escherichia coli strain BL21(DE3) by affinity chromatography; Streptomyces coelicolor [Di Giuro 2013]
- recombinant His-tagged protein, Ni-NTA resin; Amycolatopsis orientalis [Choroba 2000]
- recombinant wild-type and mutant enzymes by ammonium sulfate fractionation, anion echange chromatography, and gel filtration; Amycolatopsis orientalis [Shah 2013]
- recombinant wild-type and mutant enzymes from Escherichia coli strain BL21(DE3) by ammonium sulfate fractionation, anion exchange chromatography, and gel filtration; Amycolatopsis orientalis [Shah 2011]

Names used:
- (S)-hydroxymandelate synthase; Streptomyces coelicolor [Di Giuro 2013]
- 4-(S) hydroxymandelate synthase; Streptomyces coelicolor [Di Giuro 2013]
- HMS; Amycolatopsis orientalis, Streptomyces coelicolor [Conrad 2008, Wojcik 2012, Shah 2013, Di Giuro 2013]
- HPDL; Homo sapiens [Banh 2021]
- hydroxymandelate synthase; Amycolatopsis orientalis [Conrad 2008, Shah 2011, Wojcik 2012, Shah 2013]
- hydroxyphenylpyruvate dioxygenase-like; Homo sapiens [Banh 2021]

References:
[Choroba 2000] Choroba, O.W.; Williams, D.H.; Spencer, J.B. Biosynthesis of the vancomycin group of antibiotics: involvement of an unusual dioxygenase in the pathway to (S)-4-hydroxyphenylglycine (2000), J. Am. Chem. Soc., 122, 5389-5390.
[Brownlee 2008] Brownlee, J.; He, P.; Moran, G.R.; Harrison, D.H. Two roads diverged: the structure of hydroxymandelate synthase from Amycolatopsis orientalis in complex with 4-hydroxymandelate (2008), Biochemistry, 47, 2002-2013.
[Conrad 2008] Conrad, J.A.; Moran, G.R. The interaction of hydroxymandelate synthase with the 4-hydroxyphenylpyruvate dioxygenase inhibitor: NTBC (2008), Inorg. Chim. Acta, 361, 1197-1201.
[Shah 2011] Shah, D.D.; Conrad, J.A.; Heinz, B.; Brownlee, J.M.; Moran, G.R. Evidence for the mechanism of hydroxylation by 4-hydroxyphenylpyruvate dioxygenase and hydroxymandelate synthase from intermediate partitioning in active site variants (2011), Biochemistry, 50, 7694-7704.
[Wojcik 2012] Wojcik, A.; Broclawik, E.; Siegbahn, P.E.; Borowski, T. Mechanism of benzylic hydroxylation by 4-hydroxymandelate synthase. A computational study (2012), Biochemistry, 51, 9570-9580.
[Shah 2013] Shah, D.; Conrad, J.; Moran, G. Intermediate partitioning kinetic isotope effects for the NIH shift of 4-hydroxyphenylpyruvate dioxygenase and the hydroxylation reaction of hydroxymandelate synthase reveal mechanistic complexity (2013), Biochemistry, 52, 6097-6107.
[Di Giuro 2013] Di Giuro, C.M.; Konstantinovics, C.; Rinner, U.; Nowikow, C.; Leitner, E.; Straganz, G.D. Chiral hydroxylation at the mononuclear nonheme Fe(II) center of 4-(S) hydroxymandelate synthase - a structure-activity relationship analysis (2013), PLoS ONE, 8, e68932.
[Banh 2021] Banh, R.; Kim, E.; Spillier, Q.; Biancur, D.; Yamamoto, K.; Sohn, A.; Shi, G.; Jones, D.; Kimmelman, A.; Pacold, M. The polar oxy-metabolome reveals the 4-hydroxymandelate CoQ10 synthesis pathway (2021), Nature, 597, 420-425 .